# teratocarcinoma-derived growth factor 1
KEGG ortholog K25455
Symbol: TDGF1

[Functional classification]
KEGG Orthology (KO) > Brite Hierarchies > Protein families: signaling and cellular processes > Glycosylphosphatidylinositol (GPI)-anchored proteins
Glycosylphosphatidylinositol (GPI)-anchored proteins > Others

[Genes in model organisms]
Homo sapiens (human): CRIPTO, CRIPTO3
Mus musculus (house mouse): Cripto
Rattus norvegicus (rat): Cripto
Danio rerio (zebrafish): tdgf1

[Cross-references]
GO: 0038100 0070697

[References]
Ciccodicola A et al. Molecular characterization of a gene of the 'EGF family' expressed in undifferentiated human NTERA2 teratocarcinoma cells. EMBO J 8:1987-91 (1989) PMID:2792079
Bianco C et al. Cripto-1 activates nodal- and ALK4-dependent and -independent signaling pathways in mammary epithelial Cells. Mol Cell Biol 22:2586-97 (2002) PMID:11909953
